The preparation and therapeutic mechanism of personalized biomimetic bio-cornea (DBC@L-Cel)
Bacterial synthesis of personalized biomimetic biological cornea. Liyin Wang, et al. Bioact Mater. 2026 May;59(NA). PMC12804008, S1

Schematic illustration of the preparation and therapeutic mechanism of personalized biomimetic bio-cornea (DBC@L-Cel). Bacterial nanocellulose (BC) with customized curvature and architecture was biosynthesized using precision-designed containers, followed by aldehyde modification to enhance transparency. Microparticles of lenticules (L) from small incision lenticule extraction surgery (SMILE) and celastrol (Cel) were incorporated onto dialdehyde BC (DBC) to generate the personalized biomimetic bio-cornea DBC@L-Cel, with optical and mechanical properties consistent with cornea. DBC@L-Cel was applied to treat a rabbit corneal large-area defect model using GelMA photopolymerization. DBC@L-Cel inhibits fibrosis and maintains corneal stromal homeostasis by blocking the AGE/RAGE/NF-κB and PI3K/AKT pathway signaling pathway, while upregulating Wnt/β-catenin activation to repair corneal epithelium through enhanced proliferation and adhesion functions, achieving scar-free healing

Text mining of the figure suggests these Homo sapiens genes: NHS, RMRP, COL6A1, COL6A2, COL6A3, COL6A5, COL6A6, COL7A1, COL8A1, COL8A2, COL9A1, COL9A2, COL9A3, COL10A1, COL11A1, COL11A2, COL12A1, COL13A1, COL14A1, COL15A1, COL16A1, COL17A1, COL18A1, COL19A1, COL20A1, COL21A1, COL22A1, COL23A1, COL24A1, COL25A1, COL26A1, COL27A1, COL28A1, COL1A1, COL1A2, COL4A1, COL4A2, COL4A3, COL4A4, COL4A5, COL4A6, COL5A1, COL5A2, COL5A3, AGER, MOK, NFKB1, WNT1, WNT2, WNT2B, WNT3, WNT3A, WNT4, WNT6, WNT7A, WNT7B, WNT8A, WNT8B, WNT9A, WNT9B, WNT10A, WNT10B, WNT11, WNT16, WNT5A, WNT5B, CTNNB1, HNF4A
